Curated chemical-gene interactions, Comparative Toxicogenomics Database
Organism: Rattus norvegicus

Effects on cell and tissue processes:
- the compound affects regulation of voltage-gated sodium channel activity, in Somatotrophs, Cell Line, Tumor (PMID 36077093)
- Ranolazine inhibits the reaction [the compound affects regulation of voltage-gated sodium channel activity], in Somatotrophs, Cell Line, Tumor (PMID 36077093)

Compound: picaridin (MeSH C483506)
